RHEA:76411: 2',3'-cGAMP(out) + n H(+)(out) = 2',3'-cGAMP(in) + n H(+)(in)

Left side:
- 2',3'-cGAMP [2'-3'-cGAMP(2−)] (outside): CHEBI:143093; formula C20H22N10O13P2, charge -2; SMILES Nc1nc2c(ncn2[C@@H]2O[C@@H]3COP(=O)([O-])O[C@H]4[C@@H](O)[C@H](n5cnc6c(N)ncnc65)O[C@@H]4COP(=O)([O-])O[C@@H]2[C@@H]3O)c(=O)[nH]1
- n x H(+) [hydron] (outside): CHEBI:15378; formula H, charge 1; SMILES [H+]
Right side:
- 2',3'-cGAMP [2'-3'-cGAMP(2−)] (inside): CHEBI:143093; formula C20H22N10O13P2, charge -2; SMILES Nc1nc2c(ncn2[C@@H]2O[C@@H]3COP(=O)([O-])O[C@H]4[C@@H](O)[C@H](n5cnc6c(N)ncnc65)O[C@@H]4COP(=O)([O-])O[C@@H]2[C@@H]3O)c(=O)[nH]1
- n x H(+) [hydron] (inside): CHEBI:15378; formula H, charge 1; SMILES [H+]
Reaction SMILES (left to right): NC1=NC2=C(/N=C\N2[C@@H]2O[C@@H]3COP(=O)([O-])O[C@H]4[C@@H](O)[C@H](N5/C=N\C6=C5N=CN=C6N)O[C@@H]4COP(=O)([O-])O[C@@H]2[C@@H]3O)C(=O)N1.[H+].[H+].[H+].[H+].[H+]>>NC1=NC2=C(/N=C\N2[C@@H]2O[C@@H]3COP(=O)([O-])O[C@H]4[C@@H](O)[C@H](N5/C=N\C6=C5N=CN=C6N)O[C@@H]4COP(=O)([O-])O[C@@H]2[C@@H]3O)C(=O)N1.[H+].[H+].[H+].[H+].[H+]
Status: approved, transport across a membrane, chemically balanced.

Enzymes curated in Swiss-Prot (8 proteins, 6 organisms):
- Homo sapiens (Human): SLC46A3, Lysosomal proton-coupled steroid conjugate and bile acid symporter SLC46A3 (Q7Z3Q1; physiological direction left-to-right; experimental; PMID:34235268); SLC46A2, Solute carrier family 46 member 2 (Q9BY10; physiological direction left-to-right; experimental; PMID:34235268)
- Mus musculus (Mouse): Slc46a2, Solute carrier family 46 member 2 (Q8CA03; physiological direction left-to-right; experimental; PMID:34235268); Slc46a3, Lysosomal proton-coupled steroid conjugate and bile acid symporter SLC46A3 (Q9DC26; physiological direction left-to-right; experimental; PMID:34235268)
- Bos taurus (Bovine): SLC46A3, Lysosomal proton-coupled steroid conjugate and bile acid symporter SLC46A3 (A5D7V7; physiological direction left-to-right; by similarity)
- Canis lupus familiaris (Dog) (Canis familiaris): SLC46A2, Solute carrier family 46 member 2 (Q866G7; physiological direction left-to-right; by similarity)
- Pongo abelii (Sumatran orangutan) (Pongo pygmaeus abelii): SLC46A3, Lysosomal proton-coupled steroid conjugate and bile acid symporter SLC46A3 (Q5RBM3; physiological direction left-to-right; by similarity)
- Rattus norvegicus (Rat): Slc46a3, Lysosomal proton-coupled steroid conjugate and bile acid symporter SLC46A3 (Q5BK75; physiological direction left-to-right; by similarity)

Literature: PMID:34235268
